EC 1.14.11.59: 2,4-dihydroxy-1,4-benzoxazin-3-one-glucoside dioxygenase (BRENDA)
Synonyms: 2-ODD, 2-oxoglutarate dependent dioxygenase, benzoxazinless6, BX6, DIBOA-Glc dioxygenase
BRENDA pathways: benzoxazinoid glucosides biosynthesis
KEGG pathways: Benzoxazinoid biosynthesis; Biosynthesis of secondary metabolites
MetaCyc pathways: DIMBOA-glucoside biosynthesis

Protein in Zea mays: studied in [Frey 2009, Jonczyk 2008]
Substrates and products in Zea mays: (2R)-4-hydroxy-3-oxo-3,4-dihydro-2H-1,4-benzoxazin-2-yl beta-D-glucopyranoside + 2-oxoglutarate + O2 -> (2R)-4,7-dihydroxy-3-oxo-3,4-dihydro-2H-1,4-benzoxazin-2-yl beta-D-glucopyranoside + succinate + CO2 + H2O [Frey 2009, Jonczyk 2008]; 2,4-dihydroxy-2H-1,4-benzoxazin-3(4H)-one is not hydroxylated by the enzyme [Jonczyk 2008]
KM in Zea mays: 0.07 mM for 2-oxoglutarate (in 100 mM potassium phosphate buffer (pH 7.0), at 30°C) [Jonczyk 2008]; 0.373 mM for (2R)-4-hydroxy-3-oxo-3,4-dihydro-2H-1,4-benzoxazin-2-yl beta-D-glucopyranoside (in 100 mM potassium phosphate buffer (pH 7.0), at 30°C) [Jonczyk 2008]
kcat in Zea mays: 2.1 s-1 for (2R)-4-hydroxy-3-oxo-3,4-dihydro-2H-1,4-benzoxazin-2-yl beta-D-glucopyranoside (in 100 mM potassium phosphate buffer (pH 7.0), at 30°C) [Jonczyk 2008]
kcat/KM in Zea mays: 5.6 mM-1 s-1 for (2R)-4-hydroxy-3-oxo-3,4-dihydro-2H-1,4-benzoxazin-2-yl beta-D-glucopyranoside (in 100 mM potassium phosphate buffer (pH 7.0), at 30°C) [Jonczyk 2008]
Localisation in Zea mays: cytoplasm [Frey 2009, Jonczyk 2008]; cytosol [Frey 2009]
Source tissue in Zea mays: seedling (highest expression) [Jonczyk 2008]
pH optimum in Zea mays: 6 [Jonczyk 2008]
Names used in Zea mays: 2-ODD [Frey 2009]; 2-oxoglutarate dependent dioxygenase [Frey 2009]; BX6 [Frey 2009, Jonczyk 2008]; benzoxazinless6 [Jonczyk 2008]; DIBOA-Glc dioxygenase [Jonczyk 2008]

References:
[Frey 2009] Frey, M.; Schullehner, K.; Dick, R.; Fiesselmann, A.; Gierl, A. Benzoxazinoid biosynthesis, a model for evolution of secondary metabolic pathways in plants (2009), Phytochemistry, 70, 1645-1651.
[Jonczyk 2008] Jonczyk, R.; Schmidt, H.; Osterrieder, A.; Fiesselmann, A.; Schullehner, K.; Haslbeck, M.; Sicker, D.; Hofmann, D.; Yalpani, N.; Simmons, C.; Frey, M.; Gier, A. Elucidation of the final reactions of DIMBOA-glucoside biosynthesis in maize: Characterization of Bx6 and Bx7 (2008), Plant Physiol., 146, 1053-1063.